Curated chemical-gene interactions, Comparative Toxicogenomics Database
Organism: Rattus norvegicus

Interactions in context:
- Mefenamic Acid inhibits the reaction [SULT1A1 protein results in increased sulfation of the compound] (PMID 11181495)

Compound: 6-hydroxymelatonin (MeSH C012365)
